hydroxyflutamide
Pan troglodytes, Comparative Toxicogenomics Database, MeSH C014290

Interactions in context:
- hydroxyflutamide inhibits the reaction [Dihydrotestosterone binds to and results in increased activity of AR protein] (PMID 30649549)
